MNXR157986: reaction in the MetaNetX namespace

Reaction: 5-(methylthio)-2,3-dioxopentyl phosphate (MNXM1092748) + phosphate (MNXM9) = 2-hydroxy-3-keto-5-methylthio-1-phosphopentene (MNXM1093082) + H2O (WATER)
Not balanced or not checked.
Compounds:
- 5-(methylthio)-2,3-dioxopentyl phosphate (MNXM1092748; biggM:d12h5mtp)
- phosphate (MNXM9; chebi:43474), HO4P, charge -2, SMILES [H]OP(=O)([O-])[O-]
- 2-hydroxy-3-keto-5-methylthio-1-phosphopentene (MNXM1093082; biggM:h23k5mt1pp)
- H2O (WATER; mnx:WATER), H2O, charge 0, SMILES [H]O[H]

The same reaction in each source database:
- BiGG H23KMP: 2 H+ + Phosphate + 5-(methylthio)-2,3-dioxopentyl phosphate = H2O H2O + 2-hydroxy-3-keto-5-methylthio-1-phosphopentene
